# licogliflozin
Type: synthetic organic

Targets:
Sodium/glucose cotransporter 1 [SLC5A1] (inhibitor, inhibition; pIC50 7.7; human)
Sodium/glucose cotransporter 2 [SLC5A2] (inhibitor, inhibition; pIC50 9.3; human)